trans-lycopene biosynthesis I

Source: MetaCyc pathway diagram

Processes:
1. 2 GGPP => diphosphate + prephytoene diphosphate
   catalysed by: CrtB; chloroplastic phytoene synthase [thylakoid membrane]; GRMZM2G300348; phytoene synthase
2. prephytoene diphosphate => diphosphate + 15-cis-phytoene
   catalysed by: GRMZM2G300348; CrtB; chloroplastic phytoene synthase [thylakoid membrane]; phytoene synthase
3. 15-cis-phytoene + A => all-trans phytofluene + A(H2)
   catalysed by: CrtI (needs or is activated by FAD) (inhibited by diphenylamine); CrtI; NCU00552
4. A + all-trans phytofluene => all-trans-ζ-carotene + A(H2)
   catalysed by: CrtI; NCU00552; CrtI (needs or is activated by FAD) (inhibited by diphenylamine)
5. A + all-trans-ζ-carotene => all-trans neurosporene + A(H2)
   catalysed by: CrtI (needs or is activated by FAD) (inhibited by diphenylamine); NCU00552; CrtI; CarC
6. all-trans neurosporene + A => A(H2) + all-trans-lycopene
   catalysed by: CarC; CrtI; NCU00552

Identifier: PWY-5942
